Kcnb2 (potassium voltage-gated channel subfamily B member 2)
Rattus norvegicus, PhosphoSitePlus regulatory sites

Protein type: Channel, potassium; Membrane protein, integral; Membrane protein, multi-pass
UniProt: Q63099

Modified sites with a known effect (2):
- S481 phosphorylation: ESANIKDsVDDNHLS | domain Kv2channel | function: activity, inhibited | process: neural plasticity | PMID 34542799
- S488 phosphorylation: SVDDNHLsPSRWKWA | domain Kv2channel | function: activity, inhibited | process: neural plasticity | PMID 34542799
